Ortholog: dammarenediol 12-hydroxylase
KEGG ortholog K20545
Symbol: CYP716A47, PPDS
EC: 1.14.14.120

Reactions catalysed
* Dammarenediol-II + [Reduced NADPH---hemoprotein reductase] + Oxygen <=> Protopanaxadiol + [Oxidized NADPH---hemoprotein reductase] + H2O (R10540)

Pathways
* Biosynthesis of various plant secondary metabolites (map00999)
* Biosynthesis of secondary metabolites (map01110)

Functional classification
* KEGG Orthology (KO) > Brite Hierarchies > Protein families: metabolism > Cytochrome P450
* Enzymes > 1. Oxidoreductases > 1.14  Acting on paired donors, with incorporation or reduction of molecular oxygen > 1.14.14  With reduced flavin or flavoprotein as one donor, and incorporation of one atom of oxygen into the other donor > 1.14.14.120  dammarenediol 12-hydroxylase
* Cytochrome P450 > Cytochrome P450, plant type > CYP716 family

References
* Han JY et al. The Cyt P450 enzyme CYP716A47 catalyzes the formation of protopanaxadiol from dammarenediol-II during ginsenoside biosynthesis in Panax ginseng. Plant Cell Physiol 52:2062-73 (2011) doi:10.1093/pcp/pcr150
